Reaction: nitric oxide (MNXM1107902) + 3 H(+) (MNXM1) + 3 Cytochromes-C-Reduced (MNXM537) = 3 an oxidized c-type cytochrome (MNXM230) + hydroxylamine (MNXM730229)
Mass and charge balanced.
Compounds:
- nitric oxide (MNXM1107902; chebi:16480), NO, charge 0, SMILES [N]=O
- H(+) (MNXM1; mnx:PROTON), H, charge 1, SMILES [H+]
- Cytochromes-C-Reduced (MNXM537; seedM:cpd26785), C34H32FeN4O4S2*2, charge -2, SMILES [*]SC(C)C1=C(C)C2=CC3=C(C(C)S[*])C(C)=C4C=C5C(C)=C(CCC(=O)[O-])C6=[N+]5[Fe-2]5(N2C1=CC1=C(C)C(CCC(=O)[O-])=C([CH+]6)N15)N43
- an oxidized c-type cytochrome (MNXM230; metacycM:Cytochromes-C-Oxidized), C34H32FeN4O4S2*2, charge -1, SMILES [*]SC(C)C1=C(C)C2=CC3=C(C(C)S[*])C(C)=C4C=C5C(C)=C(CCC(=O)[O-])C6=[N+]5[Fe-]5(N7C(=CC1=[N+]25)C(C)=C(CCC(=O)[O-])C7=C6)N43
- hydroxylamine (MNXM730229; chebi:15429), H3NO, charge 0, SMILES [H]ON([H])[H]

The same reaction in each source database:
- ModelSEED: Hydroxylamine + 3 Cytochromes-C-Oxidized = 3 H+ + NO + 3 Cytochromes-C-Reduced

Names: hydroxylamine dehydrogenase
EC numbers: 1.7.2.6 (hydroxylamine dehydrogenase)
Source identifiers: ModelSEED rxn43014
MetaNetX MNXR184914
